Type: protein family
Organism: Homo sapiens

Targets:
[this protein family] up-regulates SMAD4 by binding; acting in SMAD1/4. PMID 21454478
[this protein family] is a component of [this protein family]/SMAD4 (complex). PMID 20957627

Regulator: SMAD1/5/8
Identifier: SIGNOR-PF35
Members: SMAD9, SMAD1, SMAD5